Relationship between the gut–brain axis, AO, and EE
Emotional Eating and Abdominal Obesity: A Narrative Review of the Potential Mechanisms Underlying Their Relationship and Emerging Interventions for Their Management. Leslie Yunuén Guillén-Medina, et al. Nutrients. 2026 Jun;18(11). PMC13258614, F3

Relationship between the gut–brain axis, AO, and EE. The figure illustrates how an imbalance in the gut microbiota composition, including changes in the Firmicutes/Bacteroidetes ratio and reduced Akkermansia abundance, may contribute to increased intestinal permeability and lipopolysaccharide (LPS) translocation, which have been associated with activation of Toll-like receptors (TLRs), chronic low-grade inflammation, and insulin resistance. These thereby facilitate adipose tissue accumulation. Simultaneously, LPS can induce microglial activation and neuroinflammation in key brain regions such as the arcuate nucleus and the ventromedial nucleus (VMN), which have been linked to appetite dysregulation characterized by enhanced hedonic hunger signaling and increased consumption of highly palatable foods. These alterations may be associated with AO, which in turn reinforces EE, suggesting a potentially self-reinforcing interplay among metabolic alterations, inflammation, eating behavior, and the gut microbiota. Black arrows indicate proposed pathways or directions of association between mechanisms. Bidirectional black arrows indicate potentially reciprocal interactions. Red upward arrows indicate increased levels, abundance, activation, or accumulation, whereas red downward arrows indicate reduced abundance or decreased levels. The question mark indicates uncertainty or limited direct evidence regarding the specific role of gut microbiota alterations in the AO–EE relationship. Figure created using graphic resources from Canva Pro® (Canva Pty Ltd., Sydney, Australia; https://www.canva.com/; accessed on 28 April 2026)
